# ABC transporter superfamily, ABCC
Organism: Homo sapiens
Source: UniProt family, family

Members (12):
- ABCC1, ABCC10, ABCC11, ABCC12, ABCC2, ABCC3, ABCC4, ABCC5, ABCC6, ABCC8, ABCC9, CFTR